Oxatomide Drug Metabolism Action Pathway (SMP0144896)

Organism: Homo sapiens
Category: Drug Action

Compounds and other labels in the diagram:
Oxatomide